papla-GEM: Sulfur relay system
Organism: Papiliotrema laurentii
1 reaction and 1 gene.

1. hydrogen peroxide reductase (thioredoxin) (r_0552), EC 1.11.1.15
   hydrogen peroxide + TRX1 => 2 H2O + TRX1 disulphide  (peroxisome)
   Genes: PAPLA_04953